3-hydroxykynurenamine:oxygen oxidoreductase(deaminating)(flavin-containing)
KEGG reaction R04907

[Equation]
3-Hydroxykynurenamine + Oxygen <=> 4,8-Dihydroxyquinoline + Ammonia + Hydrogen peroxide

[Compounds]
- Oxygen (C00007, O2)
- Ammonia (C00014, NH3)
- Hydrogen peroxide (C00027, H2O2)
- 3-Hydroxykynurenamine (C05636, C9H12N2O2)
- 4,8-Dihydroxyquinoline (C05637, C9H7NO2)

[Substrate-product pairs]
- 3-Hydroxykynurenamine / 4,8-Dihydroxyquinoline (RC02713)
- Oxygen / Hydrogen peroxide (RC02755)

[Pathways]
- Tryptophan metabolism (map00380)

[Enzymes]
- monoamine oxidase (EC 1.4.3.4)

[Orthologs]
- monoamine oxidase (MAO, aofH, K00274): human MAOA, MAOB

[Comment]
- possibly intermediate
